# pyruvate dehydrogenase system
EC 1.2.1.104
Class: Oxidoreductases > Acting on the aldehyde or oxo group of donors > With NAD+ or NADP+ as acceptor
Systematic name: pyruvate:NAD+ 2-oxidoreductase (CoA-acetylating)
Also called: pyruvate dehydrogenase complex; PDH

## Reaction
pyruvate + CoA + NAD+ = acetyl-CoA + CO2 + NADH

## Reactions in KEGG
Pyruvate + CoA + NAD+ <=> Acetyl-CoA + CO2 + NADH + H+ (R00209)

## Substrates
pyruvate; CoA; NAD+

## Products
acetyl-CoA; CO2; NADH

## Comment
The pyruvate dehydrogenase system (PDH) is a large enzyme complex that belongs to the 2-oxoacid dehydrogenase system family, which also includes EC 1.2.1.25, branched-chain alpha-keto acid dehydrogenase system, EC 1.2.1.105, 2-oxoglutarate dehydrogenase system, EC 1.4.1.27, glycine cleavage system, and EC 2.3.1.190, acetoin dehydrogenase system. With the exception of the glycine cleavage system, which contains 4 components, the 2-oxoacid dehydrogenase systems share a common structure, consisting of three main components, namely a 2-oxoacid dehydrogenase (E1), a dihydrolipoamide acyltransferase (E2), and a dihydrolipoamide dehydrogenase (E3). The reaction catalysed by this system is the sum of three activities: EC 1.2.4.1, pyruvate dehydrogenase (acetyl-transferring) (E1), EC 2.3.1.12, dihydrolipoyllysine-residue acetyltransferase (E2), and EC 1.8.1.4, dihydrolipoyl dehydrogenase (E3). The mammalian system also includes E3 binding protein, which is involved in the interaction between the E2 and E3 subunits.

## History
EC 1.2.1.104 created 2020

## References
Reed LJ et al. Reconstitution of the Escherichia coli pyruvate dehydrogenase complex. Proc Natl Acad Sci U S A 72:3068-72 (1975) PMID:1103138
Bates DL et al. Self-assembly and catalytic activity of the pyruvate dehydrogenase multienzyme complex of Escherichia coli. Nature 268:313-6 (1977) PMID:329143
Stanley CJ et al. Intramolecular coupling of active sites in the pyruvate dehydrogenase multienzyme complexes from bacterial and mammalian sources. Biochem J 195:715-21 (1981) PMID:7032507
Yang HC et al. Quaternary structure of pyruvate dehydrogenase complex from Escherichia coli. J Biol Chem 260:16049-51 (1985) PMID:3905803
Patel MS and Roche TE. Molecular biology and biochemistry of pyruvate dehydrogenase complexes. FASEB J 4:3224-33 (1990) PMID:2227213
